ORC2: pathway-derived functional interactions
Reactome functional interaction network. Organism: Homo sapiens.

ORC2 acts on [activation] POLA1, POLA2, POLE, POLE2, POLE3, POLE4, PRIM1, PRIM2.
ORC2 is acted on by [activation, same complex, shared input] CDC6.
ORC2 is acted on by [activation, same complex] MCM8.
ORC2 is acted on by [catalysis, same complex, shared input] CDK2.
ORC2 is acted on by [catalysis] ATR, ATRIP.
ORC2 is functionally linked, without direction, to [same complex, shared input] CCNB1, CDC45, CDC7, CDK1, CDT1, CLSPN, DBF4, MCM10, MCM2, MCM3, MCM4, MCM5, MCM6, MCM7, ORC1, ORC3, ORC4, ORC5, ORC6, RPA1, RPA2, RPA3, RPA4.